# Fructose-bisphosphate aldolase (gene ALDOC, UniProt A8MVZ9, HMDBP10660, locus 17cen-q12)

Organism: Homo sapiens
Type: enzyme
General function: Involved in fructose-bisphosphate aldolase activity
Specific function: D-fructose 1,6-bisphosphate = glycerone phosphate + D-glyceraldehyde 3-phosphate
Domains: Glycolytic (PF00274)

## Associated metabolites
Fructose 1,6-bisphosphate

## Gene Ontology
Function: aldehyde-lyase activity; fructose-bisphosphate aldolase activity; catalytic activity; lyase activity; carbon-carbon lyase activity
Process: metabolic process; alcohol metabolic process; glycolysis; glucose catabolic process; small molecule metabolic process; glucose metabolic process; hexose metabolic process; monosaccharide metabolic process

## References
PMID 16625196